Curated chemical-gene interactions, Comparative Toxicogenomics Database
Organism: Mus musculus

The compound affects the localization of protein:
- Cycs (PMID 19193189)

Effects on cell and tissue processes:
- the compound affects mitochondrial calcium ion homeostasis, in Liver, Mitochondria (PMID 17912452)
- the compound affects regulation of mitochondrial membrane potential, in Liver, Mitochondria (PMID 17912452)

Compound: Alamethicin (MeSH D000408)
